Vigabatrin
Rattus norvegicus, Comparative Toxicogenomics Database, MeSH D020888

Vigabatrin results in decreased activity of protein:
- Aadat, Kyat1 (PMID 16765940)
- Abat (PMID 11468302)

Vigabatrin results in decreased expression of mRNA:
- Ddc (PMID 8717341)

Vigabatrin results in increased expression of protein:
- Gad1 (PMID 11673025)

Interactions in context:
- [Vigabatrin results in decreased activity of ABAT protein] which results in increased abundance of gamma-Aminobutyric Acid (PMID 11468302)

Effects on cell and tissue processes:
- Vigabatrin results in decreased myelination, in Thalamus, Oligodendroglia (PMID 25554247)
